N-acetylneuraminate lyase
EC 4.1.3.3
Class: Lyases > Carbon-carbon lyases > Oxo-acid-lyases
Systematic name: aceneuramate pyruvate-lyase (N-acetyl-D-mannosamine-forming)
Also called: N-acetylneuraminic acid aldolase; acetylneuraminate lyase; sialic aldolase; sialic acid aldolase; sialate lyase; N-acetylneuraminic aldolase; neuraminic aldolase; N-acetylneuraminate aldolase; neuraminic acid aldolase; neuraminate aldolase; N-acetylneuraminic lyase; N-acetylneuraminic acid lyase; NPL; NALase; NANA lyase; acetylneuraminate pyruvate-lyase; N-acetylneuraminate pyruvate-lyase; NanA; N-acetylneuraminate pyruvate-lyase (N-acetyl-D-mannosamine-forming)

Reaction
- aceneuramate = N-acetyl-D-mannosamine + pyruvate

Reactions in KEGG
- N-Acetylneuraminate <=> N-Acetyl-D-mannosamine + Pyruvate (R01811)
- Aceneuramate <=> N-Acetyl-D-mannosamine + Pyruvate (R12768)

Substrates
- aceneuramate

Products
- N-acetyl-D-mannosamine; pyruvate

Pathways
- O-Antigen nucleotide sugar biosynthesis (map00541)
- Metabolic pathways (map01100)

Comment
- This enzyme is involved in the degradation of N-acetylneuraminate. It is specific for the open form of the sugar. It also acts on N-glycoloylneuraminate and on O-acetylated sialic acids, other than 4-O-acetylated derivatives.

Orthologs
- N-acetylneuraminate lyase (nanA, NPL, K01639): human NPL; E. coli nanA

History
- EC 4.1.3.3 created 1961, modified 2021

References
- COMB DG and ROSEMAN S. The sialic acids. I. The structure and enzymatic synthesis of N-acetylneuraminic acid. J Biol Chem 235:2529-37 (1960) PMID:13811398
- Schauer R. Chemistry, metabolism, and biological functions of sialic acids. Adv Carbohydr Chem Biochem 40:131-234 (1982) PMID:6762816
- Kentache T et al. The metalloprotein YhcH is an anomerase providing N-acetylneuraminate aldolase with the open form of its substrate. J Biol Chem 296:100699 (2021) PMID:33895133
